MNXR204126: reaction in the MetaNetX namespace

Reaction: adenosine 3',5'-bisphosphate + acyl carrier protein = apoprotein [acyl carrier protein] + CoA
Not balanced or not checked.
Compounds:
- adenosine 3',5'-bisphosphate (MNXM1103458; chebi:58343), C10H11N5O10P2, charge -4, SMILES NC1=NC=NC2=C1N=CN2[C@@H]1O[C@H](COP(=O)([O-])[O-])[C@@H](OP(=O)([O-])[O-])[C@H]1O
- acyl carrier protein (MNXM1563620; vmhM:ACP), H4S*, charge 0, SMILES [H]S[*]([H])([H])[H]
- apoprotein [acyl carrier protein] (MNXM1582069; vmhM:apoACP)
- CoA (MNXM727276; chebi:57287), C21H32N7O16P3S, charge -4, SMILES CC(C)(COP(=O)([O-])OP(=O)([O-])OC[C@H]1O[C@@H](N2C=NC3=C2N=CN=C3N)[C@H](O)[C@@H]1OP(=O)([O-])[O-])[C@@H](O)C(=O)NCCC(=O)NCCS

The same reaction in each source database:
- VMH ACPS1: Coenzyme A + apoprotein [acyl carrier protein] => h + acyl carrier protein + adenosine 3,5-bismonophosphate(4-)
